Glyceroltristearate (cpd29868) in ModelSEED biochemistry

Formed in:
- Glycerol + ocdca <=> 3 H2O + Glyceroltristearate (rxn31593)
Consumed in:
- 1.466 Glycerol trioleate + 0.373 glycerol tripalmitate + 1.035 Glyceroltrilinolate + 0.157 Glyceroltrilinoleate + 0.034 Glyceroltripalmitoleate + 0.093 Glyceroltristearate <=> lipids (rxn31596)